CEBPD (CCAAT/enhancer binding protein (C/EBP), delta)
Signalling relations curated in SPIKE. Organism: Homo sapiens.

- Interacts with: SPI1 [PMID 7594592]